MNXR169450: reaction in the MetaNetX namespace

Reaction: N-(5Z,8Z,11Z,14Z)-eicosatetraenoyl-glycine (MNXM1108247) + O2 (MNXM735438) = N-(12S)-hydroperoxy-(5Z,8Z,10E,14Z)-eicosatetraenoyl-glycine (MNXM163446)
Mass and charge balanced.
Compounds:
- N-(5Z,8Z,11Z,14Z)-eicosatetraenoyl-glycine (MNXM1108247; chebi:59002), C22H34NO3, charge -1, SMILES CCCCC/C=C\C/C=C\C/C=C\C/C=C\CCCC(=O)NCC(=O)[O-]
- O2 (MNXM735438; chebi:15379), O2, charge 0, SMILES O=O
- N-(12S)-hydroperoxy-(5Z,8Z,10E,14Z)-eicosatetraenoyl-glycine (MNXM163446; chebi:132073), C22H34NO5, charge -1, SMILES CCCCC/C=C\C[C@@H](/C=C/C=C\C/C=C\CCCC(=O)NCC(=O)[O-])OO

The same reaction in each source database:
- Rhea 50168: N-(5Z,8Z,11Z,14Z)-eicosatetraenoyl-glycine + O2 = N-(12S)-hydroperoxy-(5Z,8Z,10E,14Z)-eicosatetraenoyl-glycine
